Pathway figure: Detailed diagram for fatty acid and phospholipid synthesis in C
Paper: Therapeutic Targets in Chlamydial Fatty Acid and Phospholipid Synthesis. Jiangwei Yao, et al. Front Microbiol. 2018;9:2291. PMC6167442, F2
Candidate Homo sapiens genes, from OCR of the figure and alias matching: C1S, PSD, PEPB, PEPC

Caption: Detailed diagram for fatty acid and phospholipid synthesis in C. trachomatis. From Yao et al. (). This figure shows the protein name designations along with the C. trachomatis gene locus number for each reaction. The biosynthetic pathway is divided into four modules. The initiation module consists of the enzymes that supply the precursors to initiate FASII. The elongation module sequentially elongates the acyl chain. The acyltransfer module extracts acyl-ACP from the elongation cycle to acylate glycerol-phosphate. The phospholipid module diversifies the headgroups to produce PE, PG, and CL. Despite a few minor quirks such as the plastidial related enoyl-ACP reductase (FabI) and 1-acyl-sn-glycerol-3-phosphate acyltransferase (PlsE), fatty acid and phospholipid synthesis in C. trachomatis is the same as other free-living bacteria such as E. coli and Staphylococcus aureus.
